3-[(3Z,6Z,9Z,12Z)-pentadeca-3,6,9,12-tetraen-1-yl]-4-[(2Z,5Z,8Z,11Z)-tetradeca-2,5,8,11-tetraen-1-yl]oxetan-2-one (cpd34709) in ModelSEED biochemistry

formula C32H46O2, charge 0, mass 462.714; SMILES CC/C=C\C/C=C\C/C=C\C/C=C\CC[C@@H]1C(=O)O[C@@H]1C/C=C\C/C=C\C/C=C\C/C=C\CC; InChIKey PZCUTGRKZOCYKQ-LVGWDGPUSA-N

MetaCyc CPD-19857

Formed in:
- ATP + (6Z,9Z,12Z,15Z)-3-hydroxy-2-[(2Z,5Z,8Z,11Z)-tetradeca-2,5,8,11-tetraen-1-yl]octadeca-6,9,12,15-tetraenoate <=> PPi + AMP + 3-[(3Z,6Z,9Z,12Z)-pentadeca-3,6,9,12-tetraen-1-yl]-4-[(2Z,5Z,8Z,11Z)-tetradeca-2,5,8,11-tetraen-1-yl]oxetan-2-one (rxn43124)
Consumed in:
- 3-[(3Z,6Z,9Z,12Z)-pentadeca-3,6,9,12-tetraen-1-yl]-4-[(2Z,5Z,8Z,11Z)-tetradeca-2,5,8,11-tetraen-1-yl]oxetan-2-one => CO2 + 3,6,9,12,15,19,22,25,28-hentriacontanonaene (rxn40618, EC 4.1.1.o)